EC 3.6.5.5: dynamin GTPase (BRENDA) (part 4 of 6)
Reaction: GTP + H2O = GDP + phosphate

Ishida, N.; Nakamura, Y.; Tanabe, K.; Li, S.A.; Takei, K. Dynamin 2 associates with microtubules at mitosis and regulates cell cycle progression (2011), Cell Struct. Funct., 36, 145-154.
Organisms: Rattus norvegicus
Function: malfunction (deletion of dynamin middle domain blocks binding to gamma-tubulin and impairs entry into mitosis, but does not affect endocytosis); physiological function (dynamin 2 GTPase is a key player in membrane traffic and clathrin-mediated endocytosis, molecular mechanism, overview. It also regulates the dynamic instability of microtubules by a membrane traffic-independent mechanism. Dynamin may play a key role in cell cycle progression by regulating the microtubules)
Localisation: microtubule (dynamin 2); localization of dynamin 2 depends on its Pro-rich domain, immunohistochemic determination of dynamin 2 localization during mitosis, overview; spindle (dynamin 2)
Variants: K44A (a dominant-negative mutation, blocks cytokinesis and membrane trafficking, but does not affect endocytosis, the mutant has no effect on microtubules)
Cloning: expression of GFP-tagged or V5/His-tagged wild-type and K44A mutant dynamin 2aa in HeLa cells
Names used: dynamin 2; dynamin 2aa

Zhang, Y.; Gao, X.; Garavito, R.M. Biochemical characterization of human dynamin-like protein 1 (2011), J. Biochem., 150, 627-633.
Organisms: Homo sapiens
Natural substrates and products: GTP + H2O -> GDP + phosphate
Metals and ions: Mg2+ (required)
Function: malfunction (middle domain mutants G350D, R365S and PH, lacking the putative PH-like domain, severely impair the GTPase activity, but have no obvious effects on protein tetramerization and liposome-binding properties, these mutants probably affect protein intra-molecular interactions); proper domain-domain interactions are important for DLP-1 GTPase activity; physiological function (dynamin-like protein 1, DLP-1, is involved in the fission of mitochondrial outer membranes, a process that helps to maintain mitochondrial morphology and to reduce the accumulation of functional and structural defects in mitochondria)
Localisation: DLP-1 is a membrane-interacting protein
Variants: G350D (middle domain mutant, the mutant shows impaired GTPase activity, but unaffected protein tetramerization and liposome-binding properties); K38A (a GTPase null mutant); deletion of the PH-like domain totally abolishes the GTPase activity of the mutant. The DLP-1 G350D and the R365S mutations do not markedly impact DLP-1 tetramer, nor are the reduced GTPase activities a consequence of the loss of the protein's quaternary structure; R365S (middle domain mutant, the mutant shows impaired GTPase activity, but unaffected protein tetramerization and liposome-binding properties)
Subunits: monomer (1 * isolated GTPase domain, SDS-PAGE); DLP-1 contains a GTPase domain, a middle domain, a putative PH-like domain, and a GTPase effector domain, GED; tetramer (4 * 80000, SDS-PAGE, 4 * 45000, isolated PH-like domain, SDS-PAGE)
Molecular weight: 45000 Da (4 * 80000, SDS-PAGE, 4 * 45000, isolated PH-like domain, SDS-PAGE); 80000 Da (4 * 80000, SDS-PAGE, 4 * 45000, isolated PH-like domain, SDS-PAGE); 330000 Da (recombinant enzyme, gel filtration)
pH optimum: 7-8 (assay at)
Temperature optimum: 22 °C (assay at room temperature)
Cloning: expression of His-tagged DLP-1 isozyme 2 in Escherichia coli strain C41 (DE3)
Purification: recombinant His-tagged DLP-1 isozyme 2 from Escherichia coli strain C41 (DE3) by nickel affinity chromatography, anion exchange chromatography, and gel filtration
Names used: DLP-1; dynamin-like protein 1

Anwar, K.; Klemm, R.W.; Condon, A.; Severin, K.N.; Zhang, M.; Ghirlando, R.; Hu, J.; Rapoport, T.A.; Prinz, W.A. The dynamin-like GTPase Sey1p mediates homotypic ER fusion in S. cerevisiae (2012), J. Cell Biol., 197, 209-217.
Organisms: Saccharomyces cerevisiae
Protein: gene SEY1, strains RSY275, ACY85, WPY804, and WPY805
Natural substrates and products: GTP + H2O -> GDP + phosphate
Metals and ions: Mg2+ (required)
Function: malfunction (the absence of Sey1p results in the endoplasmic reticulum undergoing delayed fusion in vivo and proteoliposomes containing purified Sey1p fused in a GTP-dependent manner in vitro, phenotypes, overview); human ATL1 can functionally replace Sey1p in yeast; physiological function (Seyp1 mediates homotypic membrane fusion required to maintain endoplasmic reticulum morphology, overview)
Localisation: membrane
Variants: A592V (the mutant acts similar to the wild-type enzyme); K50A (the mutant shows reduced GTPase activity compared to the wild-type and is unable to mediate proteoliposomal fusion); construction of mutant Sey1-DELTATM by replacement of the transmembrane domains of Sey1, amino acids 681-727, with a 12-amino acid linker, the mutant rans as a monomer in the absence of nucleotide or in the presence of GDP but as a dimer in the presence of GDP and AlFx as a mimic of the transition state of nucleotide hydrolysis
Subunits: dimer (Sey1p undergoes GTP-dependent dimerization); Sey1p dimerizes in the presence of GDP AlFx
pH optimum: 7.4 (assay at)
Temperature optimum: 37 °C (assay at)
Cloning: expression of GST-tagged wild-type and mutant GST-SEY1 in Escherichia coli strain BL21
Purification: recombinant GST-tagged wild-type and mutant GST-SEY1 from Escherichia coli strain BL21 by glutathione affinity chromatography, the tag is cleaved off by thrombin
Renaturation: purified recombinant enzyme at 1 mg/ml is reconstituted in liposomes
Names used: dynamin-like GTPase; dynamin-like guanosine triphosphatase; Sey1p

Anantharam, A.; Bittner, M.A.; Aikman, R.L.; Stuenkel, E.L.; Schmid, S.L.; Axelrod, D.; Holz, R.W. A new role for the dynamin GTPase in the regulation of fusion pore expansion (2011), Mol. Biol. Cell, 22, 1907-1918.
Organisms: Saccharomyces cerevisiae
Function: malfunction (a dynamin-1 mutant with increased GTPase activity results in transient deformations consistent with rapid fusion pore widening after exocytosis, while a Dyn1 mutant with decreased activity slows fusion pore widening by stabilizing postfusion granule membrane deformations); effects of transiently expressed Dyn1WT on membrane topological changes following granule fusion in bovine adrenal chromaffin cells, overview. Expression of dynamin GTPase mutants altered the speed of NPY-Cer release; physiological function (dynamin is a master regulator of membrane fission in endocytosis. In addition to its role in endocytosis, GTPase activity of dynamin regulates the rapidity of fusion pore expansion from tens of milliseconds to seconds after fusion. Membrane-sculpting repertoire of dynamin to include the regulation of immediate postfusion events in exocytosis that control the rate of release of soluble granule contents)
Localisation: plasma membrane
Variants: T141A (the Dyn1mutant shows increased GTPase activity and GTP affinity, the frequency of endocytosis after fusion events is increased to 22% compared to 17% in cells not expressing the recombinant protein, the mutant enhances transferrin internalization); T65A (the Dyn1mutant shows greatly reduced GTPase activity and reduced GTP affinity, the frequency of endocytosis after fusion events is decreased to 7% compared to 17% in cells not expressing the recombinant protein, the mutant reuces transferrin internalization)
Cloning: Dyn1 expression in bovine adrenal chromaffin cells, coexpression with granule marker VMAT2-pH, the amount of dynamin on the plasma membrane in dynamin-transfected cells was increased 2.5 to 3.5 times compared with endogenous dynamin in nontransfected cells
Names used: Dyn-1; dynamin-1

Ferguson, S.M.; De Camilli, P. Dynamin, a membrane-remodelling GTPase (2012), Nat. Rev. Mol. Cell Biol., 13, 75-88.
Organisms: Caenorhabditis elegans, Drosophila melanogaster, Homo sapiens, Mus musculus, Rattus norvegicus
Protein: single gene [Caenorhabditis elegans, Drosophila melanogaster]; three dynamin isoforms, dynamin1-dynamin3, and multiple splice variants for each of the three dynamins [Homo sapiens, Mus musculus, Rattus norvegicus]
Natural substrates and products: the PH domain binds acidic phospholipids in the cytosolic leaflet of the plasma membrane, and phosphatidylinositol-4,5-bisphosphate in particular, via a positively charged surface at the foot of the dynamin hairpin. The membrane interaction is strengthened by charge-dependent association with other negatively charged phospholipids and by avidity afforded by dynamin polymerization [Homo sapiens, Mus musculus, Rattus norvegicus]
Activators (+): robust stimulation of dynamin's GTPase activity upon polymerization [Mus musculus, Homo sapiens, Rattus norvegicus]
Function: malfunction (dynamin gene mutations are responsible for the temperature-sensitive paralytic phenotype of Drosophila melanogaster shibire mutants. The mutants show paralysis resulting from the neuronal activity-dependent depletion of synaptic vesicles, which is accompanied by the accumulation of arrested collared endocytic pits at the presynaptic plasma membrane) [Drosophila melanogaster]; malfunction (dynamin mutants with impaired GTP binding and/or hydrolysis cycles have dominant-negative effects on endocytosis. Also PH-domain mutants that impair phosphoinositide binding exert dominant-negative effects on clathrin-mediated endocytosis. Dynamin lacking the PRD cannot rescue endocytic defects in dynamin-knockout fibroblasts) [Mus musculus, Rattus norvegicus]; malfunction (dynamin mutants with impaired GTP binding and/or hydrolysis cycles have dominant-negative effects on endocytosis. Also PH-domain mutants that impair phosphoinositide binding exert dominant-negative effects on clathrin-mediated endocytosis. Dynamin lacking the PRD cannot rescue endocytic defects in dynamin-knockout fibroblasts. Multiple unique missense mutations, or short deletions, within the middle, PH and stalk domains of dynamin 2 in patients with two autosomal-dominant genetic conditions are involved in the Charcot-Marie-Tooth disease and centronuclear myopathy, while dynamin 1 might be involved in epilepsy) [Homo sapiens]; metabolism (GTPase dynamin is the founding member of a family of GTPases that have diverse roles in membrane-remodelling events throughout the cell) [Rattus norvegicus, Drosophila melanogaster, Mus musculus, Homo sapiens, Caenorhabditis elegans]; structure-function relationship, overview. Many proteins that bind dynamin's Pro-rich domain via an SRC homology 3 domain also contain Bin-amphiphysin-Rvs, i.e. BAR, domains, which are protein modules with curvature-generating and -sensing properties [Drosophila melanogaster, Caenorhabditis elegans]; structure-function relationship, overview. The C-terminal Pro-rich region, PRD, contains an array of PXXP amino acid motifs, which interact with many SH3 domain-containing proteins to localize dynamin at endocytic sites and coordinate dynamin's function with these other factors during endocytosis. Many proteins that bind dynamin's Pro-rich domain via an SRC homology 3 domain also contain Bin-amphiphysin-Rvs, i.e. BAR, domains, which are protein modules with curvature-generating and -sensing properties [Mus musculus, Homo sapiens, Rattus norvegicus]; physiological function (dynamin drives membrane fission, mechanism, overview. Dynamin is directly involved in the generation of an endocytic vesicle requiring the recruitment of various proteins from the cytosol that orchestrate the bending inward of the plasma membrane to form a deeply invaginated bud and subsequently promote its fission. Dynamin assembles into helical polymers at the necks of budding vesicles and its GTP hydrolysis-dependent conformational change promotes fission of the underlying tubular membrane to generate a free endocytic vesicle. It acts at fission sites for clathrin-mediated endocytosis. Diverse roles for dynamin-like proteins at membrane interfaces, overview. Dynamin is also implicated in some clathrin-independent endocytic pathways, overview. Dynamin affects signalling. Dynamin participates in synaptic vesicle recycling at neuronal synapses. Dynamin interacts both directly and indirectly with the cytoskeleton, overview. Dynamin 2 concentrates at sites of abscission and is implicated in the completion of cytokinesis) [Mus musculus]; physiological function (dynamin drives membrane fission, mechanism, overview. Dynamin is directly involved in the generation of an endocytic vesicle requiring the recruitment of various proteins from the cytosol that orchestrate the bending inward of the plasma membrane to form a deeply invaginated bud and subsequently promote its fission. Dynamin assembles into helical polymers at the necks of budding vesicles and its GTP hydrolysis-dependent conformational change promotes fission of the underlying tubular membrane to generate a free endocytic vesicle. It acts at fission sites for clathrin-mediated endocytosis. Diverse roles for dynamin-like proteins at membrane interfaces, overview. Dynamin is also implicated in some clathrin-independent endocytic pathways, overview. Dynamin interacts both directly and indirectly with the cytoskeleton, overview. Dynamin affects signalling. Dynamin participates in synaptic vesicle recycling at neuronal synapses. Dynamin 2 concentrates at sites of abscission and is implicated in the completion of cytokinesis) [Rattus norvegicus]
Function: physiological function (dynamin drives membrane fission, mechanism, overview. Dynamin is directly involved in the generation of an endocytic vesicle requiring the recruitment of various proteins from the cytosol that orchestrate the bending inward of the plasma membrane to form a deeply invaginated bud and subsequently promote its fission. Dynamin assembles into helical polymers at the necks of budding vesicles and its GTP hydrolysis-dependent conformational change promotes fission of the underlying tubular membrane to generate a free endocytic vesicle. It acts at fission sites for clathrin-mediated endocytosis. Dynamin interacts both directly and indirectly with the cytoskeleton, overview) [Drosophila melanogaster, Caenorhabditis elegans]; physiological function (dynamin drives membrane fission, mechanism, overview. Dynamin-related protein 1, DRP1, is important for the fission of mitochondria and peroxisomes. Dynamin is directly involved in the generation of an endocytic vesicle requiring the recruitment of various proteins from the cytosol that orchestrate the bending inward of the plasma membrane to form a deeply invaginated bud and subsequently promote its fission. Dynamin assembles into helical polymers at the necks of budding vesicles and its GTP hydrolysis-dependent conformational change promotes fission of the underlying tubular membrane to generate a free endocytic vesicle. It acts at fission sites for clathrin-mediated endocytosis. Diverse roles for dynamin-like proteins at membrane interfaces, overview. Dynamin is also implicated in some clathrin-independent endocytic pathways, overview. Dynamin interacts both directly and indirectly with the cytoskeleton, overview. Dynamin affects signalling. Dynamin participates in synaptic vesicle recycling at neuronal synapses. Dynamins 1 and 3 play an important part in the endocytosis of neurotransmitter receptors, overview. Dynamin 2 concentrates at sites of abscission and is implicated in the completion of cytokinesis) [Homo sapiens]
Localisation: clathrin-coated vesicle (dynamin is a general component of clathrin-coated endocytic pits) [Drosophila melanogaster, Mus musculus, Homo sapiens, Rattus norvegicus, Caenorhabditis elegans]; mitochondrial membrane (dynamin-related protein 1, DRP1) [Homo sapiens]; peroxisome (dynamin-related protein 1, DRP1) [Homo sapiens]; plasma membrane [Drosophila melanogaster, Mus musculus, Homo sapiens, Rattus norvegicus, Caenorhabditis elegans]
Source tissue: brain (isozymes dymain 1, dymanin 2, and dynamin 3) [Mus musculus, Homo sapiens, Rattus norvegicus]; lung (isozymes dymanin 2 and dynamin 3) [Mus musculus, Homo sapiens, Rattus norvegicus]; isozyme dynamin 2 is expressed ubiquitously. Isozyme dynamin 3 is found predominantly in the brain (at much lower levels than dynamin 1) and testis, and at lower levels in some tissues, such as the lung [Mus musculus, Homo sapiens, Rattus norvegicus]; neuron (isozyme dynamin2, isozyme dynamin 1 is selectively expressed at high levels in neurons and is generally not present in non-neuronal tissues) [Rattus norvegicus, Mus musculus, Homo sapiens]; testis (isozymes dymanin 2 and dynamin 3) [Mus musculus, Homo sapiens, Rattus norvegicus]
Subunits: structure-function relationship, overview. Domain organization, dynamin has an N-terminal G domain, a middle or stalk region, a pleckstrin homology PH domain, a GTPase effector domain GED, interacting with the G domain, and a C-terminal Pro-rich region, PRD [Drosophila melanogaster, Caenorhabditis elegans]; structure-function relationship, overview. Dynamin polymerization results from the apposition of dimers via stalk-tip interactions, mechanism, overview. Domain organization, dynamin has an N-terminal G domain, a middle or stalk region, a pleckstrin homology PH domain, a GTPase effector domain GED, interacting with the G domain, and a C-terminal Pro-rich region, PRD [Mus musculus, Homo sapiens, Rattus norvegicus]; tetramer (a dimer of dimers, the stalk of dynamin dimerizes in a cross-like fashion to yield a dynamin dimer in which the two G domains are oriented in opposite directions) [Drosophila melanogaster, Caenorhabditis elegans]; tetramer (a dimer of dimers, the stalk of dynamin dimerizes in a cross-like fashion to yield a dynamin dimer in which the two G domains are oriented in opposite directions. The tetrameric form of dynamin, which can be abundant in solution, may be an intermediate in higher-order assembly) [Mus musculus, Homo sapiens, Rattus norvegicus]
Names used: dynamin [Drosophila melanogaster, Mus musculus, Homo sapiens, Rattus norvegicus, Caenorhabditis elegans]; GTPase dynamin [Drosophila melanogaster, Mus musculus, Homo sapiens, Rattus norvegicus, Caenorhabditis elegans]

Klinglmayr, E.; Wenger, J.; Mayr, S.; Bossy-Wetzel, E.; Puehringer, S. Purification, crystallization and X-ray diffraction analysis of human dynamin-related protein 1 GTPase-GED fusion protein (2012), Acta Crystallogr. Sect. F, 68, 1217-1221.
Organisms: Homo sapiens
Protein: DNM1L (O00429)
Natural substrates and products: GTP + H2O -> GDP + phosphate
Substrates and products: GTP + H2O -> GDP + phosphate (the recombinant GTPase-GTPase effector domain fusion protein of human Drp1 shows GTPase activity)
Metals and ions: Mg2+ (required for activity)
KM: steady-state GTPase activities of recombinant Drp1 GTPase-GTPase effector fusion protein
Function: malfunction (dysregulation of enzyme Drp1 is associated with abnormal mitochondrial dynamics and neuronal damage); metabolism (the enzyme is a key regulator of mitochondrial fission); enzyme Drp1 shares structural and functional similarities with dynamin 1 with respect to domain organization, ability to self-assemble into spiral-like oligomers and GTP-cycle-dependent membrane scission. The enzyme has an additional unstructured region between the middle domain and GTPase effector domain; physiological function (the mechano-enzyme dynamin-related protein 1 plays an important role in mitochondrial fission and is implicated in cell physiology)
Variants: K38A (site-directed mutagenesis, enzymatically inactive mutant)
Subunits: x * 40923, nucleotide-free GTPase-GTPase effector domain fusion protein of Drp1, mass spectrometry
Molecular weight: 40923 Da (x * 40923, nucleotide-free GTPase-GTPase effector domain fusion protein of Drp1, mass spectrometry)
pH optimum: 7 (assay at)
Temperature optimum: 30 °C (assay at)
Crystal structure: purified recombinant dynamin-related protein 1 GTPase-GTPase effector domain fusion protein, sitting drop vapour diffusion method, mixing of 0.0004 ml of protein solution and reservoir solution, the latter containing 0.2 M lithium sulfate, 0.1 M Bis-Tris, pH 5.5, 25% v/v PEG 3350 or 0.1 M sodium citrate, pH 5.5, 20% PEG 3000, 20°C, X-ray diffraction structure determination and analysis at 2.67 A resolution
Cloning: recombinant expression of nucleotide-free GTPase-GTPase effector domain fusion protein of enzyme Drp1, and wild-type and mutant full-length enzymes in Escherichia coli strain BL21(DE3)
Purification: recombinant nucleotide-free GTPase-GTPase effector domain fusion protein of human Drp1, and wild-type and mutant full-length enzymes from Escherichia coli strain BL21(DE3)
Names used: Drp1; dynamin-related protein 1

Chen, X.; Xu, X.; Sun, Y.; Zhou, J.; Ma, Y.; Yan, L.; Lou, Z. Purification, crystallization and preliminary X-ray crystallographic analysis of Arabidopsis thaliana dynamin-related protein 1A GTPase-GED fusion protein (2012), Acta Crystallogr. Sect. F, 68, 69-72.
Organisms: Arabidopsis thaliana
Protein: DRP1A (P42697)
Natural substrates and products: GTP + H2O -> GDP + phosphate
Function: evolution (enzyme AtDRP1A belongss to the DRP1 dynamin-related subfamily of the superfamily of GTPases. Dynamins and other structurally related family members primarily consist of a GTPase domain, a middle domain and a GTPase effector domain, which regulates and responds to hydrolysis of the GTPase domain. The GED and the Nand C-termini of the GTPase domain form a so-called three-helical bundle signalling element that regulates dynamin function); metabolism (plant-specific dynamin-related proteins play crucial roles in cell-plate formation, endocytosis or exocytosis, protein sorting to the vacuole and plasma membrane and the division of mitochondria and chloroplasts); physiological function (interaction between the enzyme's GTPase domain and its GED domain is important for regulating dynamin function)
Variants: generation of an AtDRP1A fusion protein consisting of residues 1-316 of the GTPase domain and residues 585-606 of GED fused by a flexible linker with the primary sequence HGTDSRV as suggested from human dynamin
Subunits: tetramer (dimer of dimers, 4 * 39000, crystal structure analysis)
Molecular weight: 39000 Da (dimer of dimers, 4 * 39000, crystal structure analysis)
Crystal structure: purified recombinant GST-tagged chimeric fusion protein of dynamin-related protein 1A, AtDRP1A, comprising GTPase domain of Arabidopsis thaliana AtDRP1A fused to its GTPase effector domain (GED) in a nucleotide-associated form, hanging drop vapour diffusion method, mixing of 5 mg/ml dimeric protein in 20 mM Tris-HCl, pH 8.0, 150 mM NaC, with 160 mM sodium formate, 16% w/v PEG 3350, 40 mM magnesium chloride, 6% w/v 2-propanol, 20 mM HEPES, pH 7.5, method optimization, X-ray diffraction structure determination and analysis at 3.6 A resolution, molecular replacement using the crystal structure of human dynamin GG dimer, PDB ID 2X2E
Cloning: recombinant expression of the GST-tagged chimeric fusion protein of AtDRP1A fusion protein in Escherichia coli strain BL21(DE3), subcloning in Escherichia coli strain DH5alpha
Purification: recombinant GST-tagged chimeric fusion protein of AtDRP1A fusion protein from Escherichia coli strain BL21(DE3) by glutathione affinity chromatography
Names used: AtDRP1A; dynamin-related protein 1A

Belenguer, P.; Pellegrini, L. The dynamin GTPase OPA1: more than mitochondria? (2013), Biochim. Biophys. Acta, 1833, 176-183.
Organisms: Homo sapiens, Mus musculus
Protein: OPA1 (O60313) [Homo sapiens]; Opa1 (P58281) [Mus musculus]
Natural substrates and products: GTP + H2O -> GDP + phosphate [Mus musculus, Homo sapiens]
Function: evolution (the OPA1 gene encodes a mitochondrial protein that belongs to the dynamins family, with which it shares three conserved regions: a GTPase domain, a middle domain, and a GTPase effector domain (GED) containing a coiled-coil domain (CC2), overview) [Mus musculus, Homo sapiens]; malfunction (mutations in OPA1 are responsible for type 1 dominant optic atrophy (ADOA1), alterations of mitochondrial distribution and morphology contribute to ADOA1 pathogenesis, physiopathological relevance, overview. In addition to mitochondrial fragmentation, downregulation of OPA1 increases cell sensitivity to spontaneous and induced apoptosis. Enzyme overexpression by inhibiting cytochrome c release, protects cells from apoptosis induced by intrinsic stimuli. Haploinsufficiency is the main pathomechanism in ADOA1) [Homo sapiens]; malfunction (silencing of OPA1 reduces induced lipolysis within the differentiated adipocytes) [Mus musculus]; metabolism (the small group of dynamin-like GTPases (Guanosine-Triphosphate hydrolase) as central regulators of mitochondrial morphology and cristae remodeling, apoptosis, calcium signaling, and metabolism) [Homo sapiens]; metabolism (the small group of dynamin-like GTPases as central regulators of mitochondrial morphology and cristae remodeling, apoptosis, calcium signaling, and metabolism) [Mus musculus]; detailed structure-function analysis of human OPA1 enzyme, overview [Homo sapiens]; physiological function (OPA1 mediates adrenergic control of lipolysis by functioning as a cytosolic A-kinase anchoring protein (AKAP), on the hemimembrane that envelops the lipid droplet. Enzyme is OPA1 a regulator of mitochondrial inner membrane fusion and cristae remodeling, role of OPA1 in mtDNA maintenance and mitochondrial energetics. Enzyme regulation, m-AAA protease controls both cleavage and turn-over of OPA1, OMA1 is activated upon attenuation of its proteolytic degradation, overview) [Homo sapiens]; physiological function (OPA1 mediates adrenergic control of lipolysis by functioning as a cytosolic A-kinase anchoring protein (AKAP), on the hemimembrane that envelops the lipid droplet. Enzyme is OPA1 a regulator of mitochondrial inner membrane fusion and cristae remodeling, role of OPA1 in mtDNA maintenance and mitochondrial energetics. Enzyme regulation, m-AAA protease controls both cleavage and turnover of OPA1, OMA1 is activated upon attenuation of its proteolytic degradation, overview) [Mus musculus]
Localisation: mitochondrion (anchored to the inner membrane) [Mus musculus, Homo sapiens]
Variants: recombinant short isoform of OPA1 (discussed below) assembles into higher order oligomers on the surface of cardiolipin-containing liposomes [Homo sapiens]; OPA1Q285STOP (naturally occuring mutation, heterozygous mutant mice, carrying either a premature stop codon (OPA1Q285STOP/+) or an in-frame deletion of 27 amino acids (OPA1Q329-355del/+) in the GTPase domain, are based on haploinsufficiency since both models show a 50% reduction in OPA1 protein expression) [Mus musculus]; Q329-355del (naturally occuring mutation, heterozygous mutant mice, carrying either a premature stop codon (OPA1Q285STOP/+) or an in-frame deletion of 27 amino acids (OPA1Q329-355del/+) in the GTPase domain, are based on haploinsufficiency since both models show a 50% reduction in OPA1 protein expression) [Mus musculus]
Names used: dynamin GTPase [Mus musculus, Homo sapiens]; dynamin-like GTPase [Mus musculus, Homo sapiens]; dynamin-like guanosine-triphosphate hydrolase [Mus musculus, Homo sapiens]; OPA1 [Mus musculus, Homo sapiens]; optic atrophy 1 [Mus musculus, Homo sapiens]

Takahashi, K.; Otomo, M.; Yamaguchi, N.; Nakashima, H.; Miyoshi, H. Replacement of Arg-386 with Gly in dynamin 1 middle domain reduced GTPase activity and oligomer stability in the absence of lipids (2012), Biosci. Biotechnol. Biochem., 76, 2195-2200.
Organisms: Mus musculus
Protein: Dnm1 (P39053) (gene Dyn1)
Natural substrates and products: GTP + H2O -> GDP + phosphate
Function: malfunction (R386G mutation in dynamin 1 middle domain reduces GTPase activity and oligomer stability in the absence of lipids. Vesicle formed in endocytosis are smaller in enzyme mutant R386G cells compared to wild-type); physiological function (dynamin plays an important role in membrane fission during endocytosis. The dynammin GTPase is important for dynamin oligomer complex dissociation in absence of lipids)
Variants: R386G (site-directed mutagenesis, replacement of Arg386 with Gly in dynamin 1 middle domain reduces GTPase activity and oligomer stability in the absence of lipids, while in presence of phosphatidylserine liposomes, the intermolecular interactions of dynamin 1 are not affected. The mutant is a monomer with reduced GTPase activity compared to the wild-type enzyme)
Subunits: the enzyme's middle domain is involved in the formation of functional oligomers. Wild-type enzyme forms oligomers, while enzyme mutant R386G prefers to form monomers
Cloning: recombinant expression of His6-tagged or FLAG-tagged wild-type and mutant enzymes in HeLa cells
Names used: Dyn1; dynamin 1

Lomash, R.M.; Gu, X.; Youle, R.J.; Lu, W.; Roche, K.W. Neurolastin, a dynamin family GTPase, regulates excitatory synapses and spine density (2015), Cell Rep., 12, 743-751.
Organisms: Mus musculus
Natural substrates and products: GTP + H2O -> GDP + phosphate; in addition to the GTPase domain, neurolastin also has an E3 ubiquitin ligase domain, the enzyme shows E3 ligase activity in an in vitro ubiquitination assay
Metals and ions: Mg2+ (required); Zn2+ (binding coordinates are conserved)
Function: evolution (neurolastin is a unique dynamin family GTPase with a RING domain, sequence analysis shows that neurolastin has a C3HC4-type RING domain and key residues important for zinc coordination are conserved); physiological function (dynamin family GTPases are key membrane remodeling mechanoenzymes. Neurolastin, a dynamin family GTPase, regulates excitatory synapses and spine density. Neurolastin affects endosome size via its RING domain. It is important for excitatory neurotransmission)
Localisation: endocytic vesicle (neurolastin is peripherally associated with membranes via its C-terminus and localizes to endocytic vesicles); endosome; membrane (neurolastin is peripherally associated with membranes via its C-terminus but seems to contains two transmembrane segments); synapse
Source tissue: brain; hippocampus; neuron
Variants: C85A (site-directed mutagenesis, a dominant-negative mutant); H97W (site-directed mutagenesis, a RING mutant); construction of neurolastin knockout mice; R340Q (site-directed mutagenesis, GTPase inactive mutant)
Cloning: recombinant expression of HA-tagged neurolastin in HEK cells, recombinant expression of GST-tagged wild-type and mutant enzymes in HeLa cells
Names used: dynamin family GTPase; neurolastin

MacGregor, K.A.; Abdel-Hamid, M.K.; Odell, L.R.; Chau, N.; Whiting, A.; Robinson, P.J.; McCluskey, A. Development of quinone analogues as dynamin GTPase inhibitors (2014), Eur. J. Med. Chem., 85, 191-206.
Organisms: Ovis aries
Natural substrates and products: GTP + H2O -> GDP + phosphate
Metals and ions: Mg2+ (required)
Inhibitors (-): 2,5-bis(2-(dimethylamino)ethylamino)-1,4-benzoquinone; 2,5-bis(2-(hydroxymethyl)anilino)-1,4-benzoquinone; 2,5-bis(2-bromoanilino)-1,4-benzoquinone; 2,5-bis(2-carboxyanilino)-1,4-benzoquinone; 2,5-bis(3-bromopropylamino)-1,4-benzoquinone; 2,5-bis(3-carboxyanilino)-1,4-benzoquinone; 2,5-bis(3-hydroxyanilino)-1,4-benzoquinone; 2,5-bis(3-methoxyanilino)-1,4-benzoquinone; 2,5-bis(3-methoxypropylamino)-1,4-benzoquinone; 2,5-bis(4-(hydroxymethyl)phenylamino)-1,4-benzoquinone; 2,5-bis(4-carboxyanilino)-1,4-benzoquinone; 2,5-bis(4-carboxybenzylamino)-1,4-benzoquinone; 2,5-bis(4-hydroxyanilino)-1,4-benzoquinone; 2,5-bis(4-hydroxybenzylamino)-1,4-benzoquinone; 2,5-bis(4-methoxyanilino)-1,4-benzoquinone; 2,5-bis(4-methoxybenzylamino)-1,4-benzoquinone; 2,5-bis(hexylamino)-1,4-benzoquinone; 2,5-bis(phenylamino)-1,4-benzoquinone; 2,5-bis-(benzylamino)-1,4-benzoquinone; 2-(2-carboxyanilino)-1,4-naphthoquinone; 2-(3-(hydroxymethyl)anilino)-1,4-naphthoquinone; 2-(3-hydroxyanilino)-1,4-naphthoquinone; 2-(4-(hydroxymethyl)anilino)-1,4-naphthoquinone; 2-(4-hydroxyanilino)-1,4-naphthoquinone; 2-(4-hydroxybenzylamino)-1,4-naphthoquinone; development of quinone analogues as dynamin GTPase inhibitors, docking study and molecular modelling, overview. No or poor inhibition by 2,5-bis(2-methylanilino)-1,4-benzoquinone, 2,5-bis(2-methoxyanilino)-1,4-benzoquinone, 2,5-bis(3-(hydroxymethyl)phenylamino)-1,4-benzoquinone, 2,5-b+F49is(2-hydroxyethylamino)-1,4-benzoquinone, 2,5-bis(3-hydroxypropylamino)-1,4-benzoquinone, 2,5-bis(4-hydroxybutylamino)-1,4-benzoquinone, 2,5-bis(2-methoxyethylamino)-1,4-benzoquinone, 2,5-bis(2-(methylthio)ethylamino)-1,4-benzoquinone, 2,5-bis(2-chloroethylamino)-1,4-benzoquinone, 2,5-bis(2-bromoethylamino)-1,4-benzoquinone, 2,5-bis(3-chloropropylamino)-1,4-benzoquinone, 2,5-bis(3-pyridylmethylamino)-1,4-benzoquinone, 2,5-bis(4-methylbenzylamino)-1,4-benzoquinone, 2,5-bis(4-fluorobenzylamino)-1,4-benzoquinone, 2,5-bis(4-bromobenzylamino)-1,4-benzoquinone, 2,5-bis(4-chlorobenzylamino)-1,4-benzoquinone, 2,5-bis(phenethylamino)-1,4-benzoquinone, 2,5-bis(ethylamino)-1,4-benzoquinone, 2,5-bis(propylamino)-1,4-benzoquinone, 2,5-bis(butylamino)-1,4-benzoquinone, 2,5-bis(pentylamino)-1,4-benzoquinone, 2,5-bis(isopentylamino)-1,4-benzoquinone, 2,5-bis(allylamino)-1,4-benzoquinone, 2-(2-hydroxyethylamino)-1,4-naphthoquinone, 2-(3-hydroxypropylamino)-1,4-naphthoquinone, 2-(anilino)-1,4-naphthoquinone, 2-(3-carboxyanilino)-1,4-naphthoquinone, 2-(4-carboxyanilino)-1,4-naphthoquinone, 2-(benzylamino)-1,4-naphthoquinone, and 2-(4-methoxybenzylamino)-1,4-naphthoquinone
IC50: 0.0106 mM for 2,5-bis(4-carboxyanilino)-1,4-benzoquinone (pH and temperature not specified in the publication); 0.0111 mM for 2,5-bis(4-hydroxyanilino)-1,4-benzoquinone (pH and temperature not specified in the publication); 0.0215 mM for 2,5-bis(4-(hydroxymethyl)phenylamino)-1,4-benzoquinone (pH and temperature not specified in the publication); 0.0224 mM for 2-(4-hydroxyanilino)-1,4-naphthoquinone (pH and temperature not specified in the publication); 0.0254 mM for 2,5-bis(3-carboxyanilino)-1,4-benzoquinone (pH and temperature not specified in the publication); 0.029 mM for 2,5-bis(4-carboxybenzylamino)-1,4-benzoquinone (pH and temperature not specified in the publication); 0.0295 mM for 2-(4-(hydroxymethyl)anilino)-1,4-naphthoquinone (pH and temperature not specified in the publication); 0.0303 mM for 2-(3-(hydroxymethyl)anilino)-1,4-naphthoquinone (pH and temperature not specified in the publication); 0.0502 mM for 2,5-bis(2-carboxyanilino)-1,4-benzoquinone (pH and temperature not specified in the publication); 0.0579 mM for 2,5-bis(3-hydroxyanilino)-1,4-benzoquinone (pH and temperature not specified in the publication); 0.109 mM for 2-(3-hydroxyanilino)-1,4-naphthoquinone (pH and temperature not specified in the publication); 0.112 mM for 2,5-bis(4-hydroxybenzylamino)-1,4-benzoquinone (pH and temperature not specified in the publication); 0.116 mM for 2,5-bis(3-methoxypropylamino)-1,4-benzoquinone (pH and temperature not specified in the publication); 0.15 mM for 2-(4-hydroxybenzylamino)-1,4-naphthoquinone (pH and temperature not specified in the publication); 0.17 mM for 2,5-bis(4-methoxybenzylamino)-1,4-benzoquinone (pH and temperature not specified in the publication); 0.273 mM for 2,5-bis-(benzylamino)-1,4-benzoquinone (pH and temperature not specified in the publication); 0.3 mM for 2,5-bis(hexylamino)-1,4-benzoquinone (pH and temperature not specified in the publication); 0.3 mM for 2,5-bis(2-(dimethylamino)ethylamino)-1,4-benzoquinone (pH and temperature not specified in the publication); 0.3 mM for 2,5-bis(3-methoxyanilino)-1,4-benzoquinone (pH and temperature not specified in the publication); 0.3 mM for 2,5-bis(4-methoxyanilino)-1,4-benzoquinone (pH and temperature not specified in the publication); 0.3 mM for 2,5-bis(2-(hydroxymethyl)anilino)-1,4-benzoquinone (pH and temperature not specified in the publication); 0.314 mM for 2-(2-carboxyanilino)-1,4-naphthoquinone (pH and temperature not specified in the publication); 0.387 mM for 2,5-bis(2-bromoanilino)-1,4-benzoquinone (pH and temperature not specified in the publication); 0.58 mM for 2,5-bis(3-bromopropylamino)-1,4-benzoquinone (pH and temperature not specified in the publication)
Localisation: membrane (peripheral membrane fraction)
Source tissue: brain
Purification: native enzyme from sheep brain membrane fraction by affinity chromatography
Names used: dynamin GTPase; dynamin I GTPase; dynI GTPase